Pathway figure: Cellular roles of mycotoxin deoxynivalenol (DON) in Fusarium–cereal interactions
Paper: Trichothecenes and Fumonisins: Key Players in Fusarium–Cereal Ecosystem Interactions. Alexandre Perochon, et al. Toxins (Basel). 2024 Feb;16(2). PMC10893083, F1

Caption: The cellular roles of mycotoxin deoxynivalenol (DON) in Fusarium–cereal interactions. Plant genes and pathways that are responsive to DON or influence the DON response and that are involved in Fusarium disease resistance and susceptibility are illustrated (reviewed by [1,14,16]). Detoxification of DON by UGTs and GST (Fhb7) [1,14,31] is one of the main cellular mechanisms to counteract the deleterious effects of DON, with the possible transport of modified DON into the vacuole. The signalling protein complex TaFROG/TaSnRK1α targeted by the Fusarium effector OSP24 is activated by DON at the transcriptional level (e.g., by TaFROG) or at a post-translational level (phosphorylation of TaSnRK1α) and is thought to be involved in host immunity [32,33]. DON-induced cell death is regulated by plant hormone signalling components gibberellin (DELLA) and ethylene (EIN2) [34,35]. DON induces the production of ROS and several plant defence metabolites (brown hexagons) that can influence plant cell wall composition and modulate Fusarium mycotoxin production [36,37,38]. It is not known yet if plant VOCs can influence DON biosynthesis. Genes are represented by oval shapes, with the inner colour depicting genes involved in detoxification (green), signalling (blue), reactive oxygen species and/or cell death (orange), or transcription factors (light grey). The green outer ring represents disease/toxin resistance genes that have been shown to enhance both DON and Fusarium resistance (non-dashed) or only one of the two traits (dashed). FHB susceptibility genes are illustrated with red circles. Lines represent known direct/indirect interactions (solid lines) and the hypothetical activation of downstream components (dashed lines). Black and red arrows, respectively, represent an induction or a repression of gene expression. Abbreviations: BX, benzoxazinoid; DON, deoxynivalenol; ET, ethylene; GLU, glucosyl; GSH, glutathione; HCCA, hydroxycinnamic acid amide, JA, jasmonic acid; PA, polyamine; PhA, phenolic acid; ROS, reactive oxygen species; SA, salicylic acid; TD, trichodiene; VOC, volatile organic compound
